# Sbal_1936 regulon

Organism: Shewanella baltica OS155
Source: RegPrecise 3
Regulator type: Transcription factor
Size: 2 genes in 1 operons
Method: comparative genomics reconstruction; positions are relative to the first gene's start codon

Regulated operons:
Operon phzF-ydfC
  Site: AATTGTGTCCATAA-(17)-GTCTGTTACCATTG at -98 (score 8.9)
  phzF (Sbal_1937): Phenazine biosynthesis protein PhzF
  ydfC (Sbal_1938): Permeases of the drug/metabolite transporter (DMT) superfamily

Biological process: Metabolite transport
Regulator family: GntR/MocR
Regulator locus tag: Sbal_1936
Regulog: Sbal_1936 - Shewanellaceae
